Curated chemical-gene interactions, Comparative Toxicogenomics Database (part 1 of 3)
Organism: Homo sapiens

The compound results in increased expression of protein:
- ABCB1, ABCC1 (PMID 15239124)
- CASP3, CYCS (PMID 37886886)
- CDKN1A, H2AX (PMID 20878124)
- DPYD, UMPS (PMID 16557585)
- MDM2, TUBB (PMID 16080190)
- RAF1, TP53 (PMID 15970518)
- TNFRSF10A, TNFRSF10B (PMID 11212279)
- BAX (PMID 14506750)
- BCL2 (PMID 15688368)
- BIRC5 (PMID 17035597)
- DLL4 (PMID 27334972)
- KRT18 (PMID 16685278)
- MCL1 (PMID 17317842)
- NPPB (PMID 11454849)

The compound results in decreased expression of mRNA:
- ATF3, CDKN1A, EAF2, FAM117A, GADD45A, SMIM14, TMOD2, TNFRSF19 (PMID 33770205)
- CYP19A1, PGR, TNF (PMID 15623590)
- CDC25C, CHEK1 (PMID 39903385)
- ABCB1 (PMID 22445862)

The compound results in decreased expression of protein:
- CCND1, CCNE1, JAK1, PCNA, STAT3 (PMID 37886886)
- BCL2L1, XIAP (PMID 15688368)
- CDC25C, CHEK1 (PMID 39903385)
- AR (PMID 21803027)
- BCL2 (PMID 27334972)
- CDKN2A (PMID 16797627)
- KLK3 (PMID 20807808)
- TYMS (PMID 16557585)

The compound results in increased activity of protein:
- BAK1, BAX (PMID 17317842)
- CDK1, CDK2 (PMID 14749476)
- CASP2 (PMID 19715609)
- CASP3 (PMID 15331178)
- CASP7 (PMID 27334972)
- CASP8 (PMID 16361572)
- CASP9 (PMID 33775687)
- NR1I2 (PMID 20041327)

The compound results in increased expression of mRNA:
- IL6, PTGS2 (PMID 15623590)
- TP53, TUBB (PMID 16080190)
- ABCB1 (PMID 15239124)
- BAX (PMID 15641988)
- CYP3A4 (PMID 18839173)
- DLL4 (PMID 27334972)
- FAS (PMID 11778233)

The compound results in increased cleavage of protein:
- CASP7, CASP8, CASP9 (PMID 20404319)
- CASP3 (PMID 15970518)
- PARP1 (PMID 14724571)
- PSIP1 (PMID 19715609)
- PTK2 (PMID 16361572)

The compound results in increased phosphorylation of protein:
- BCL2, JUN (PMID 14724571)
- MAPK1, MAPK3 (PMID 15970518)
- PRKCB (PMID 25634538)

The compound results in decreased phosphorylation of protein:
- AKT1 (PMID 15688368)
- BAD (PMID 17317842)
- STAT3 (PMID 25655047)

The compound analog binds to protein:
- ABCB1 (PMID 29625142)

The compound binds to protein:
- ABCB1 (PMID 29625142)

The compound results in decreased localization of protein:
- AR (PMID 20807808)

The compound affects the localization of protein:
- BAX (PMID 17308071)

The compound results in increased degradation of protein:
- BCL2L11 (PMID 17317842)

The compound results in increased secretion of protein:
- CSF2 (PMID 18346843)

The compound results in decreased activity of protein:
- DPYD (PMID 16557585)

The compound results in increased expression of:
- FAS (PMID 16166447)

The compound results in decreased secretion of protein:
- KLK3 (PMID 19920389)

The compound results in increased metabolism of protein:
- KRT18 (PMID 16685278)

The compound results in decreased expression of protein mutant form:
- TP53 (PMID 15970518)

The compound results in decreased ubiquitination of protein:
- TP53 (PMID 15970518)

The compound results in increased ubiquitination of protein mutant form:
- TP53 (PMID 15970518)

Interactions in context:
- [the compound results in decreased susceptibility to the compound] which results in increased expression of ABCA1 mRNA (PMID 19944135)
- [the compound results in decreased susceptibility to the compound] which results in increased expression of ABCA10 mRNA (PMID 19944135)
- [the compound results in decreased susceptibility to the compound] which results in increased expression of ABCA11P mRNA (PMID 19944135)
- [the compound results in decreased susceptibility to the compound] which affects the expression of ABCA12 mRNA (PMID 19944135)
- [the compound results in decreased susceptibility to the compound] which results in decreased expression of ABCA3 mRNA (PMID 19944135)
- [the compound results in decreased susceptibility to the compound] which results in increased expression of ABCA4 mRNA (PMID 19944135)
- [the compound results in decreased susceptibility to the compound] which results in increased expression of ABCA5 mRNA (PMID 19944135)
- [the compound results in decreased susceptibility to the compound] which results in increased expression of ABCA6 mRNA (PMID 19944135)
- [the compound results in decreased susceptibility to the compound] which results in decreased expression of ABCA7 mRNA (PMID 19944135)
- [the compound results in decreased susceptibility to the compound] which results in increased expression of ABCA8 mRNA (PMID 19944135)
- [the compound results in decreased susceptibility to the compound] which results in increased expression of ABCA9 mRNA (PMID 19944135)
- ABCB1 gene polymorphism affects the susceptibility to the compound (PMID 25648089)
- ABCB1 mRNA results in increased susceptibility to the compound (PMID 15239142)
- ABCB1 protein affects the reaction [EGFR protein results in decreased susceptibility to the compound] (PMID 24888374)
- ABCB1 protein results in decreased susceptibility to the compound (PMID 17284363, 20196146, 37259354)
- cinchonine analog inhibits the reaction [ABCB1 protein results in decreased susceptibility to the compound] (PMID 20196146)
- cinchonine inhibits the reaction [ABCB1 protein results in decreased susceptibility to the compound] (PMID 20196146)
- [the compound results in decreased susceptibility to the compound] which results in increased expression of ABCB1 mRNA (PMID 19944135)
- [the compound results in decreased susceptibility to the compound] which results in increased expression of ABCB1 protein (PMID 19944135)
- [the compound results in increased activity of NR1I2 protein] which results in increased expression of ABCB1 mRNA (PMID 20041327)
- [the compound results in increased expression of TP53 mRNA] which results in decreased expression of ABCB1 mRNA (PMID 22445862)
- NR1I2 protein promotes the reaction [the compound results in increased expression of and results in increased activity of ABCB1 protein] (PMID 20041327)
- pinostrobin inhibits the reaction [ABCB1 protein results in decreased susceptibility to the compound] (PMID 37259354)
- Quinidine inhibits the reaction [ABCB1 protein results in decreased susceptibility to the compound] (PMID 20196146)
- tectochrysin inhibits the reaction [ABCB1 protein results in decreased susceptibility to the compound] (PMID 37259354)
- TP53 protein affects the reaction [the compound results in decreased expression of ABCB1 mRNA] (PMID 22445862)
- [the compound results in decreased susceptibility to the compound] which results in increased expression of ABCB4 mRNA (PMID 19944135)
- [the compound results in decreased susceptibility to the compound] which results in increased expression of ABCB6 mRNA (PMID 19944135)
- [the compound results in decreased susceptibility to the compound] which results in decreased expression of ABCB8 mRNA (PMID 19944135)
- [the compound co-treated with epigallocatechin gallate co-treated with Quercetin] results in decreased expression of ABCC1 protein (PMID 25655047)
- [the compound co-treated with epigallocatechin gallate] results in decreased expression of ABCC1 protein (PMID 25655047)
- [the compound results in decreased susceptibility to the compound] which results in increased expression of ABCC1 mRNA (PMID 19944135)
- [the compound results in decreased susceptibility to the compound] which results in decreased expression of ABCC10 mRNA (PMID 19944135)
- [the compound results in decreased susceptibility to the compound] which results in increased expression of ABCC11 mRNA (PMID 19944135)
- ABCC2 protein affects the transport of the compound (PMID 15849751)
- [the compound results in decreased susceptibility to the compound] which results in decreased expression of ABCC2 mRNA (PMID 19944135)
- Probenecid promotes the reaction [ABCC2 protein affects the transport of the compound] (PMID 15849751)
- [the compound results in decreased susceptibility to the compound] which results in increased expression of ABCC3 mRNA (PMID 19944135)
- [the compound results in decreased susceptibility to the compound] which results in decreased expression of ABCC4 mRNA (PMID 19944135)
- [the compound results in decreased susceptibility to the compound] which results in increased expression of ABCC5 mRNA (PMID 19944135)
- ABCC6 gene SNP affects the susceptibility to the compound (PMID 23758476)
- [the compound results in decreased susceptibility to the compound] which affects the expression of ABCC6 mRNA (PMID 19944135)
- [the compound results in decreased susceptibility to the compound] which results in increased expression of ABCC9 mRNA (PMID 19944135)
- [the compound results in decreased susceptibility to the compound] which results in decreased expression of ABCD2 mRNA (PMID 19944135)
- [the compound results in decreased susceptibility to the compound] which results in decreased expression of ABCE1 mRNA (PMID 19944135)
- ABCG1 gene SNP affects the susceptibility to the compound (PMID 23758476)
- [the compound results in decreased susceptibility to the compound] which results in decreased expression of ABCG2 mRNA (PMID 19944135)
- [Celecoxib co-treated with the compound] results in decreased phosphorylation of AKT1 protein (PMID 15688368)
- the compound promotes the reaction [apigenin-6,8-di-C-glycopyranoside results in decreased phosphorylation of AKT1 protein] (PMID 21803027)
- the compound promotes the reaction [[epigallocatechin gallate co-treated with Quercetin] results in decreased phosphorylation of AKT1 protein] (PMID 25655047)
- [epigallocatechin gallate co-treated with Quercetin] promotes the reaction [the compound results in decreased phosphorylation of AKT1 protein] (PMID 25655047)
- apigenin-6,8-di-C-glycopyranoside promotes the reaction [the compound results in decreased expression of AR protein] (PMID 21803027)
- the compound results in increased degradation of and results in decreased expression of AR protein (PMID 18726991)
- U 0126 promotes the reaction [the compound results in decreased phosphorylation of BAD protein] (PMID 17317842)
- BCL2 inhibits the reaction [the compound affects the folding of and results in increased activity of BAK1 protein] (PMID 17308071)
- benzoylcarbonyl-valyl-aspartyl-valyl-alanyl-aspartyl-fluoromethyl ketone inhibits the reaction [the compound affects the folding of and results in increased activity of BAK1 protein] (PMID 17308071)
- the compound affects the folding of and results in increased activity of BAK1 protein (PMID 17308071)
- pyrazolanthrone inhibits the reaction [the compound results in increased activity of BAK1 protein] (PMID 17317842)
- U 0126 promotes the reaction [the compound results in increased activity of BAK1 protein] (PMID 17317842)
- 2-(2-amino-3-methoxyphenyl)-4H-1-benzopyran-4-one promotes the reaction [the compound results in increased expression of BAX protein] (PMID 14506750)
- benzoylcarbonyl-valyl-aspartyl-valyl-alanyl-aspartyl-fluoromethyl ketone inhibits the reaction [the compound affects the folding of and results in increased activity of BAX protein] (PMID 17308071)
- benzoylcarbonyl-valyl-aspartyl-valyl-alanyl-aspartyl-fluoromethyl ketone inhibits the reaction [the compound affects the localization of BAX protein] (PMID 17308071)
- DLL4 inhibits the reaction [the compound results in increased expression of BAX protein] (PMID 27334972)
- the compound affects the folding of and results in increased activity of BAX protein (PMID 17308071)
- [the compound co-treated with Celecoxib] results in increased expression of BAX protein (PMID 15688368)
- pyrazolanthrone inhibits the reaction [the compound results in increased activity of BAX protein] (PMID 17317842)
- U 0126 promotes the reaction [the compound results in increased activity of BAX protein] (PMID 17317842)
- 2-(2-amino-3-methoxyphenyl)-4H-1-benzopyran-4-one promotes the reaction [the compound results in increased phosphorylation of and results in decreased activity of BCL2 protein] (PMID 14506750)
- 2-(4-nitrophenyl)-4-(4-fluorophenyl)-5-(4-pyridinyl)-1H-imidazole inhibits the reaction [the compound results in increased phosphorylation of BCL2 protein] (PMID 14724571)
- BCL2 inhibits the reaction [the compound results in increased cleavage of and results in increased activity of CASP3 protein] (PMID 17308071)
- Celecoxib promotes the reaction [the compound results in increased expression of BCL2 protein] (PMID 15688368)
- Curcumin inhibits the reaction [the compound results in increased phosphorylation of BCL2 protein] (PMID 14724571)
- DLL4 inhibits the reaction [the compound results in decreased expression of BCL2 protein] (PMID 27334972)
- the compound results in increased phosphorylation of and results in decreased activity of BCL2 protein (PMID 14506750)
- pyrazolanthrone inhibits the reaction [the compound results in increased phosphorylation of BCL2 protein] (PMID 14724571, 17317842)
- U 0126 inhibits the reaction [the compound results in increased phosphorylation of BCL2 protein] (PMID 17317842)
- U 0126 promotes the reaction [the compound results in increased phosphorylation of and results in decreased activity of BCL2 protein] (PMID 14506750)
- [Zoledronic Acid co-treated with the compound] results in decreased expression of BCL2 protein (PMID 19103299)
- BCL2L1 protein results in decreased susceptibility to the compound (PMID 16080463)
- [Celecoxib co-treated with the compound] results in decreased expression of BCL2L1 protein (PMID 15688368)
- pyrazolanthrone inhibits the reaction [the compound results in increased degradation of BCL2L11 protein] (PMID 17317842)
- U 0126 inhibits the reaction [the compound results in increased degradation of BCL2L11 protein] (PMID 17317842)
- BIRC5 protein results in decreased susceptibility to the compound (PMID 16224667, 19102932)
- deguelin inhibits the reaction [the compound results in increased expression of BIRC5 protein] (PMID 17035597)
- BUB1B protein affects the susceptibility to the compound (PMID 18691855)
- [METTL14 protein results in increased expression of CAMK2N1 mRNA] promotes the reaction [the compound results in decreased susceptibility to the compound] (PMID 38546343)
- the compound results in increased cleavage of and results in increased activity of CASP2 protein (PMID 17308071)
- benzoylcarbonyl-valyl-aspartyl-valyl-alanyl-aspartyl-fluoromethyl ketone inhibits the reaction [the compound results in increased cleavage of and results in increased activity of CASP3 protein] (PMID 17308071)
- Celecoxib promotes the reaction [the compound results in increased activity of and results in increased expression of CASP3 protein] (PMID 15688368)
- diphenyleneiodonium inhibits the reaction [the compound results in increased activity of CASP3 protein] (PMID 15331178)
- DLL4 inhibits the reaction [the compound results in increased activity of CASP3 protein] (PMID 27334972)
- the compound promotes the reaction [Celecoxib results in increased activity of and results in increased expression of CASP3 protein] (PMID 15688368)
- the compound promotes the reaction [[TP53 protein mutant form results in increased susceptibility to fatostatin] which results in increased cleavage of CASP3 protein] (PMID 26512780)
- the compound results in increased activity of and results in increased expression of CASP3 protein (PMID 15688368)
- the compound results in increased cleavage of and results in increased activity of CASP3 protein (PMID 15282376, 17308071)
- [Zoledronic Acid co-treated with the compound] results in decreased expression of CASP3 protein (PMID 17562444)
- DLL4 inhibits the reaction [the compound results in increased activity of CASP7 protein] (PMID 27334972)
- CYP3A4 protein inhibits the reaction [the compound results in increased activity of CASP8 protein] (PMID 33775687)
- benzoylcarbonyl-valyl-aspartyl-valyl-alanyl-aspartyl-fluoromethyl ketone inhibits the reaction [the compound results in increased cleavage of and results in increased activity of CASP9 protein] (PMID 17308071)
- Celecoxib promotes the reaction [the compound results in increased cleavage of and results in increased activity of CASP9 protein] (PMID 15688368)
- CYP3A4 protein inhibits the reaction [the compound results in increased activity of CASP9 protein] (PMID 33775687)
- the compound promotes the reaction [Celecoxib results in increased cleavage of and results in increased activity of CASP9 protein] (PMID 15688368)
- the compound results in increased cleavage of and results in increased activity of CASP9 protein (PMID 15688368, 17308071)
- the compound results in increased expression of and results in increased activity of CCNB1 protein (PMID 16731754)
- the compound promotes the reaction [apigenin-6,8-di-C-glycopyranoside results in decreased expression of CCND1 protein] (PMID 21803027)
- Arsenic Trioxide promotes the reaction [the compound results in decreased expression of CDC25C mRNA] (PMID 39903385)
- Arsenic Trioxide promotes the reaction [the compound results in decreased expression of CDC25C protein] (PMID 39903385)
- Bortezomib inhibits the reaction [the compound results in increased activity of CDK1 protein] (PMID 14749476, 16928825)
- CDK1 results in increased susceptibility to the compound (PMID 16928825)
- Bortezomib inhibits the reaction [the compound results in increased activity of CDK2 protein] (PMID 14749476)
- CDKN1A results in decreased susceptibility to [Bortezomib co-treated with the compound] (PMID 16928825)
- [fludarabine co-treated with Cytarabine co-treated with the compound] results in increased expression of CDKN1A protein (PMID 9703875)
- Wortmannin inhibits the reaction [the compound results in increased expression of CDKN1A protein] (PMID 20878124)
- Arsenic Trioxide promotes the reaction [the compound results in decreased expression of CHEK1 mRNA] (PMID 39903385)
- Arsenic Trioxide promotes the reaction [the compound results in decreased expression of CHEK1 protein] (PMID 39903385)
- CHFR protein modified form affects the susceptibility to the compound (PMID 17786301)
- CHFR protein results in decreased susceptibility to the compound (PMID 17786301)
- CRABP2 protein affects the susceptibility to the compound (PMID 36736488)
- CYP1A2 gene SNP affects the susceptibility to the compound (PMID 23758476)
- CYP1B1 gene polymorphism affects the susceptibility to the compound (PMID 18187806)
- CYP2D6 gene SNP affects the susceptibility to the compound (PMID 23758476)
- CYP3A4 mRNA results in increased susceptibility to the compound (PMID 15239142)
- CYP3A4 protein results in decreased susceptibility to the compound (PMID 33775687, 34780725)
- dabrafenib inhibits the reaction [CYP3A4 protein results in decreased susceptibility to the compound] (PMID 34780725)
- Ketoconazole inhibits the reaction [CYP3A4 protein results in decreased susceptibility to the compound] (PMID 33775687, 34780725)
- [the compound co-treated with Fluorouracil] results in decreased expression of DPYD mRNA (PMID 16557585)
- the compound inhibits the reaction [Fluorouracil results in increased activity of DPYD protein] (PMID 16557585)
- Fluorouracil inhibits the reaction [the compound results in increased expression of DPYD protein] (PMID 16557585)
- Decitabine promotes the reaction [[the compound results in decreased susceptibility to the compound] promotes the reaction [E2F1 protein binds to METTL14 promoter]] (PMID 38546343)
- [the compound results in decreased susceptibility to the compound] which results in decreased expression of E2F1 mRNA (PMID 38546343)
- [[the compound results in decreased susceptibility to the compound] which results in increased methylation of METTL14 promoter] inhibits the reaction [E2F1 protein binds to METTL14 promoter] (PMID 38546343)
- E2F1 protein inhibits the reaction [[the compound results in decreased susceptibility to the compound] which results in increased expression of METTL14 mRNA] (PMID 38546343)
- EGFR protein results in decreased susceptibility to the compound (PMID 24888374)
- EGFR results in increased susceptibility to [Cisplatin co-treated with the compound co-treated with Fluorouracil] (PMID 21947696)
- EGFR results in increased susceptibility to the compound (PMID 21681119)
- Gefitinib inhibits the reaction [EGFR protein results in decreased susceptibility to the compound] (PMID 24888374)
- ERBB2 affects the susceptibility to [Doxorubicin co-treated with Cyclophosphamide co-treated with the compound] (PMID 17010609)
- ERBB2 protein affects the susceptibility to [Cyclophosphamide co-treated with Doxorubicin co-treated with the compound] (PMID 15834928)
- ERBB2 protein results in increased susceptibility to the compound (PMID 15567936)
- F2R protein results in decreased susceptibility to the compound (PMID 16052512)
- [the compound co-treated with fatostatin] results in decreased expression of FASN protein (PMID 26512780)
- [O-(Chloroacetylcarbamoyl)fumagillol co-treated with the compound] results in decreased expression of FGF2 protein (PMID 12576464)
- FMO2 gene SNP affects the susceptibility to the compound (PMID 23758476)
- FMO3 gene SNP affects the susceptibility to the compound (PMID 23758476)
- the compound promotes the reaction [apigenin-6,8-di-C-glycopyranoside results in decreased expression of FN1 protein] (PMID 21803027)
- [Azacitidine results in increased expression of GADD45A protein] which results in increased susceptibility to the compound (PMID 19190346)
- GADD45A protein results in increased susceptibility to the compound (PMID 19190346)
- GSTP1 mRNA results in increased susceptibility to the compound (PMID 15239142)
- Aphidicolin inhibits the reaction [the compound results in increased expression of H2AX protein] (PMID 20878124)
- Wortmannin promotes the reaction [the compound results in increased expression of H2AX protein] (PMID 20878124)
- [the compound co-treated with fatostatin] results in decreased expression of HMGCR protein (PMID 26512780)
- the compound results in increased expression of and results in increased activity of HRAS protein (PMID 15970518)
- the compound promotes the reaction [apigenin-6,8-di-C-glycopyranoside results in decreased phosphorylation of and results in decreased activity of IGF1R protein] (PMID 21803027)
- Tretinoin promotes the reaction [the compound results in increased phosphorylation of JUN protein] (PMID 14724571)
- KIF12 mRNA results in decreased susceptibility to the compound (PMID 21479552)
- KIF12 protein results in decreased susceptibility to the compound (PMID 21479552)
- KIF14 protein results in decreased susceptibility to the compound (PMID 24784001)
- KIF5A protein results in decreased susceptibility to the compound (PMID 21479552)
- KIFC3 protein results in decreased susceptibility to the compound (PMID 21479552)

Compound: Docetaxel (MeSH D000077143)
